UDP-N-acetyl-alpha-D-quinovosamine biosynthesis (MetaCyc pathway; reactions matched in BKMS-react)

- UDP-N-acetylglucosamine 4,6-dehydratase (configuration-retaining) (EC 4.2.1.135): UDP-N-acetyl-alpha-D-glucosamine = UDP-2-acetamido-2,6-dideoxy-alpha-D-xylo-hex-4-ulose + H2O
   note: natural substrates
   ids: MetaCyc RXN-13252; BRENDA BR50327
-  (EC 1.1.1); UDP-N-acetyl-alpha-D-quinovosamine dehydrogenase (EC 1.1.1.426): UDP-N-acetyl-alpha-D-quinovosamine + NADP+ = UDP-2-acetamido-2,6-dideoxy-alpha-D-xylohex-4-ulose + NADPH + H+
   note: natural substrates
   ids: MetaCyc RXN-14767; BRENDA BR53271
- UDP-N-acetyl-alpha-D-quinovosamine dehydrogenase (EC 1.1.1.426): UDP-N-acetyl-alpha-D-quinovosamine + NAD+ = UDP-2-acetamido-2,6-dideoxy-alpha-D-xylohex-4-ulose + NADH + H+
   note: natural substrates
   ids: MetaCyc RXN-14767_WOP; BRENDA BR53271_WOP
Gene names in square brackets are Swiss-Prot proteins with that EC number.